damage-control phosphatase, subfamily II, stand-alone protein
KEGG ortholog K24854
EC: 3.1.3.-

Functional classification:
- KEGG Orthology (KO) > Not Included in Pathway or Brite > Unclassified: metabolism > Enzymes with EC numbers

Genes in model organisms:
- Arabidopsis thaliana (thale cress): AT2G17320, AT2G17340, AT4G35360
- Oryza sativa japonica (Japanese rice): 4340905

References:
- Huang L et al. A family of metal-dependent phosphatases implicated in metabolite damage-control. Nat Chem Biol 12:621-7 (2016) doi:10.1038/nchembio.2108
